Regulator: CHD7 (chromodomain helicase DNA binding protein 7)
Species: Homo sapiens
Database: CollecTRI2
Regulator class: candidate transcription cofactor
Content: signed links from curated resources and from text mining of abstracts (ExTRI2); counts in brackets are statements of an increase or a decrease

Activated targets (46):
- AK4 (adenylate kinase 4): ExTRI2; PMID 35789070
- BMP2 (bone morphogenetic protein 2): ExTRI2; PMID 22705977
- BMP4 (bone morphogenetic protein 4): ExTRI2 (2 up, 1 down); PMID 22658483, 21596839, 22705977
- CDKN2A (cyclin dependent kinase inhibitor 2A): ExTRI2 (3 up, 0 down); PMID 34773072, 29907771
- CSF1R (colony stimulating factor 1 receptor): ExTRI2; PMID 29018080
- FGF10 (fibroblast growth factor 10): ExTRI2; PMID 22705977, 37052590
- FGF8 (fibroblast growth factor 8): ExTRI2 (2 up, 0 down); PMID 25054096, 24368733, 29046629, 32071290
- FGFR1 (fibroblast growth factor receptor 1): ExTRI2; PMID 21596839
- FKBP10 (FKBP prolyl isomerase 10): ExTRI2; PMID 35233964
- FOXD3 (forkhead box D3): ExTRI2 (2 up, 0 down); PMID 27579714
- GC (GC vitamin D binding protein): ExTRI2; PMID 28165338
- GNRH1 (gonadotropin releasing hormone 1): ExTRI2 (2 up, 0 down); PMID 21596839, 29152903, 19809474, 34297504
- GNRHR (gonadotropin releasing hormone receptor): ExTRI2; PMID 21596839
- GPR17 (G protein-coupled receptor 17): ExTRI2; PMID 30108144
- HES5 (hes family bHLH transcription factor 5): ExTRI2 (2 up, 0 down); PMID 25183173, 27955690
- HMX3 (H6 family homeobox 3): ExTRI2; PMID 22705977
- HOXC10 (homeobox C10): ExTRI2; PMID 30343692
- JAG1 (jagged canonical Notch ligand 1): ExTRI2 (2 up, 0 down); PMID 21532573, 22705977
- LMO4 (LIM domain only 4): ExTRI2; PMID 22705977
- MAFA (MAF bZIP transcription factor A): ExTRI2; PMID 25940922
- MSX1 (msh homeobox 1): ExTRI2 (2 up, 0 down); PMID 22705977
- MYCN (MYCN proto-oncogene, bHLH transcription factor): ExTRI2; PMID 21532573, 27955690
- NEUROD1 (neuronal differentiation 1): ExTRI2; PMID 25940922
- NEUROG3 (neurogenin 3): ExTRI2; PMID 25940922
- NKX2-2 (NK2 homeobox 2): ExTRI2; PMID 30108144
- NKX2-5 (NK2 homeobox 5): ExTRI2; PMID 24293546, 29088513
- NRAS (NRAS proto-oncogene, GTPase): ExTRI2; PMID 28649742
- NTN1 (netrin 1): ExTRI2; PMID 22705977
- OTX1 (orthodenticle homeobox 1): ExTRI2; PMID 22705977
- OTX2 (orthodenticle homeobox 2): ExTRI2 (2 up, 0 down); PMID 21596839, 25054096, 24368733
- PCK2 (phosphoenolpyruvate carboxykinase 2, mitochondrial): ExTRI2 (2 up, 0 down); PMID 8182041
- PLXNA2 (plexin A2): ExTRI2; PMID 23319608
- PRKCQ (protein kinase C theta): ExTRI2 (4 up, 0 down); PMID 28931573
- PTGS2 (prostaglandin-endoperoxide synthase 2): ExTRI2; PMID 36329882
- RELN (reelin): ExTRI2 (2 up, 0 down); PMID 28165338
- RGCC (regulator of cell cycle): ExTRI2 (4 up, 0 down); PMID 28931573
- RUNX1 (RUNX family transcription factor 1): ExTRI2; PMID 29018080
- SEMA3A (semaphorin 3A): ExTRI2; PMID 29432577
- SNAI2 (snail family transcriptional repressor 2): ExTRI2; PMID 20130577
- SOX10 (SRY-box transcription factor 10): ExTRI2; PMID 30108144
- SOX11 (SRY-box transcription factor 11): ExTRI2; PMID 23827709, 35642566
- SOX2 (SRY-box transcription factor 2): ExTRI2 (3 up, 0 down); PMID 21532573, 22705977, 28931573
- SOX4 (SRY-box transcription factor 4): ExTRI2; PMID 23827709
- SOX9 (SRY-box transcription factor 9): ExTRI2; PMID 20130577, 29533783
- TBR1 (T-box brain transcription factor 1): ExTRI2; PMID 33948885
- TWIST1 (twist family bHLH transcription factor 1): ExTRI2; PMID 20130577

Repressed targets (7):
- TBX18 (T-box transcription factor 18): ExTRI2; PMID 30071041
- DUSP4 (dual specificity phosphatase 4): ExTRI2; PMID 29212025
- ALDH1A3 (aldehyde dehydrogenase 1 family member A3): ExTRI2; PMID 29467333
- BAP1 (BRCA1 associated deubiquitinase 1): ExTRI2; PMID 29787736
- TP53 (tumor protein p53): ExTRI2; PMID 29088513, 30108144
- PPARG (peroxisome proliferator activated receptor gamma): ExTRI2; PMID 23316218
- PLA2G1B (phospholipase A2 group IB): ExTRI2; PMID 8575515

Targets with no sign in the literature, given a positive sign by the database's default rules (14):
- CREB3L2 (cAMP responsive element binding protein 3 like 2): ExTRI2; PMID 26928066
- GBX2 (gastrulation brain homeobox 2): ExTRI2; PMID 25054096, 24368733
- GLI3 (GLI family zinc finger 3): ExTRI2; PMID 21532573
- HOXC6 (homeobox C6): ExTRI2; PMID 37333810
- ME1 (malic enzyme 1): ExTRI2; PMID 27579714
- ME2 (malic enzyme 2): ExTRI2; PMID 27579714
- ME3 (malic enzyme 3): ExTRI2; PMID 27579714
- PLA2G12B (phospholipase A2 group XIIB): ExTRI2; PMID 37333810
- POU3F2 (POU class 3 homeobox 2): ExTRI2; PMID 29440260
- PTH1R (parathyroid hormone 1 receptor): ExTRI2; PMID 33014071
- SEMA3C (semaphorin 3C): ExTRI2; PMID 26102480
- SOX21 (SRY-box transcription factor 21): ExTRI2; PMID 29440260
- SP7 (Sp7 transcription factor): ExTRI2; PMID 27586276, 26928066
- TNS3 (tensin 3): ExTRI2; PMID 36214451
